GSK 2324
Homo sapiens, Comparative Toxicogenomics Database, MeSH C558292

GSK 2324 results in increased activity of protein:
- NR1H4 (PMID 21256005)

Interactions in context:
- GSK 2324 promotes the reaction [NCOA1 protein binds to NR1H4 protein] (PMID 21256005)
